Curated chemical-gene interactions, Comparative Toxicogenomics Database
Organism: Cricetulus griseus

Effects on cell and tissue processes:
- MUTYH gene mutant form promotes the reaction [[Paraquat results in increased DNA modification] which results in increased abundance of the compound], in CHO Cells (PMID 29289706)
- OGG1 gene mutant form promotes the reaction [[Paraquat results in increased DNA modification] which results in increased abundance of the compound], in CHO Cells (PMID 29289706)
- [Paraquat results in increased DNA modification] which results in increased abundance of the compound, in CHO Cells (PMID 29289706)

Compound: 7,8-dihydro-8-oxoguanine (MeSH C453560)
